Organism: Pyrococcus furiosus (strain ATCC 43587 / DSM 3638 / JCM 8422 / Vc1)

Member: Putative [LysW]-aminoadipate semialdehyde/glutamate semialdehyde transaminase, gene lysJ (PF1685), UniProt Q8U0B4, EC 2.6.1.118, 2.6.1.124
  [amino-group carrier protein]-C-terminal-gamma-(L-lysyl)-L-glutamate + 2-oxoglutarate = [amino-group carrier protein]-C-terminal-N-(1-carboxy-5-oxopentan-1-yl)-L-glutamine + L-glutamate [RHEA:41952]
  [amino-group carrier protein]-C-terminal-gamma-(L-ornithyl)-L-glutamate + 2-oxoglutarate = [amino-group carrier protein]-C-terminal-gamma-(L-glutamyl-5-semialdehyde)-L-glutamate + L-glutamate [RHEA:52672]
  Cofactors: pyridoxal 5'-phosphate
  Location: Cytoplasm
  Evidence for the pathway: by sequence model
Member: Putative [LysW]-lysine/[LysW]-ornithine hydrolase, gene lysK (PF1686), UniProt Q8U0B3, EC 3.5.1.130, 3.5.1.132
  [amino-group carrier protein]-C-terminal-gamma-(L-lysyl)-L-glutamate + H2O = [amino-group carrier protein]-C-terminal-L-glutamate + L-lysine [RHEA:48684]
  [amino-group carrier protein]-C-terminal-gamma-(L-ornithyl)-L-glutamate + H2O = [amino-group carrier protein]-C-terminal-L-glutamate + L-ornithine [RHEA:52676]
  Cofactors: Zn(2+), Co(2+)
  Location: Cytoplasm
  Function: Catalyzes the release of L-lysine from [LysW]-gamma-L-lysine and the release of L-ornithine from [LysW]-L-ornithine.
  Evidence for the pathway: by sequence model
Member: Putative [LysW]-L-2-aminoadipate/[LysW]-L-glutamate phosphate reductase, gene lysY (PF1683), UniProt Q8U0B6, EC 1.2.1.103, 1.2.1.106
  [amino-group carrier protein]-C-terminal-N-(1-carboxy-5-oxopentan-1-yl)-L-glutamine + phosphate + NADP(+) = [amino-group carrier protein]-C-terminal-N-(1-carboxy-5-phosphooxy-5-oxopentan-1-yl)-L-glutamine + NADPH + H(+) [RHEA:41948]
  [amino-group carrier protein]-C-terminal-gamma-(L-glutamyl-5-semialdehyde)-L-glutamate + phosphate + NADP(+) = [amino-group carrier protein]-C-terminal-gamma-(5-phospho-L-glutamyl)-L-glutamate + NADPH + H(+) [RHEA:52668]
  Location: Cytoplasm
  Function: Involved in both the arginine and lysine biosynthetic pathways.
  Evidence for the pathway: by sequence model
Member: Putative [LysW]-aminoadipate/[LysW]-glutamate kinase, gene lysZ (PF1684), UniProt Q8U0B5, EC 2.7.2.17, 2.7.2.19
  [amino-group carrier protein]-C-terminal-N-(1,4-dicarboxybutan-1-yl)-L-glutamine + ATP = [amino-group carrier protein]-C-terminal-N-(1-carboxy-5-phosphooxy-5-oxopentan-1-yl)-L-glutamine + ADP [RHEA:41944]
  [amino-group carrier protein]-C-terminal-gamma-(L-glutamyl)-L-glutamate + ATP = [amino-group carrier protein]-C-terminal-gamma-(5-phospho-L-glutamyl)-L-glutamate + ADP [RHEA:52632]
  Location: Cytoplasm
  Function: Involved in both the arginine and lysine biosynthetic pathways. Phosphorylates the LysW-bound precursors glutamate (for arginine biosynthesis), respectively alpha-aminoadipate (for lysine biosynthesis).
  Evidence for the pathway: by sequence model

Sub-pathway: carbamoyl phosphate from bicarbonate
Step 1 of 1: Carbamoyl phosphate synthase small chain, gene carA (PF1713), UniProt Q8U086, EC 6.3.5.5
  hydrogencarbonate + L-glutamine + 2 ATP + H2O = carbamoyl phosphate + L-glutamate + 2 ADP + phosphate + 2 H(+) [RHEA:18633]
  L-glutamine + H2O = L-glutamate + NH4(+) [RHEA:15889]
  Evidence for the pathway: by sequence model
Step 1 of 1: Carbamoyl phosphate synthase large chain, gene carB (PF1714), UniProt Q8U085, EC 6.3.4.16, 6.3.5.5
  hydrogencarbonate + L-glutamine + 2 ATP + H2O = carbamoyl phosphate + L-glutamate + 2 ADP + phosphate + 2 H(+) [RHEA:18633]
  hydrogencarbonate + NH4(+) + 2 ATP = carbamoyl phosphate + 2 ADP + phosphate + 2 H(+) [RHEA:18029]
  Cofactors: Mg(2+), Mn(2+)
  Function: Large subunit of the glutamine-dependent carbamoyl phosphate synthetase (CPSase). CPSase catalyzes the formation of carbamoyl phosphate from the ammonia moiety of glutamine, carbonate, and phosphate donated by ATP, constituting the first step of 2 biosynthetic pathways, one leading to arginine and/or urea and the other to pyrimidine nucleotides. The large subunit (synthetase) binds the substrates ammonia (free or transferred from glutamine from the small subunit), hydrogencarbonate and ATP and carries out an ATP-coupled ligase reaction, activating hydrogencarbonate by forming carboxy phosphate which reacts with ammonia to form carbamoyl phosphate.
  Evidence for the pathway: by sequence model

Sub-pathway: L-arginine from L-ornithine and carbamoyl phosphate
Step 1 of 3: Ornithine carbamoyltransferase, anabolic, gene argF (PF0594), UniProt Q51742, EC 2.1.3.3
  carbamoyl phosphate + L-ornithine = L-citrulline + phosphate + H(+) [RHEA:19513]
  Regulation: Inhibited by the bisubstrate delta-N-phosphonoacetyl-L-ornithine (PALO).
  Location: Cytoplasm
  Evidence for the pathway: by sequence model
Step 2 of 3: Argininosuccinate synthase, gene argG (PF0207), UniProt Q8U484, EC 6.3.4.5
  L-citrulline + L-aspartate + ATP = 2-(N(omega)-L-arginino)succinate + AMP + diphosphate + H(+) [RHEA:10932]
  Location: Cytoplasm
  Evidence for the pathway: by sequence model
Step 3 of 3: Argininosuccinate lyase, gene argH (PF0208), UniProt Q8U483, EC 4.3.2.1
  2-(N(omega)-L-arginino)succinate = fumarate + L-arginine [RHEA:24020]
  Location: Cytoplasm
  Evidence for the pathway: by sequence model

Pathway: L-arginine biosynthesis (amino-acid biosynthesis) in Pyrococcus furiosus (strain ATCC 43587 / DSM 3638 / JCM 8422 / Vc1).
